Compound: Musca-aurin-I
KEGG compound C08559
Also called: Muscaaurin I

## Properties
- Formula: C14H13N3O8
- Exact mass: 351.0703
- Mol weight: 351.27

## Classification
- Phytochemical compounds > Amino acid related compounds > Betalains > Betaxanthins

## Cross-references
- CAS: 52012-51-8
- PubChem: 10752
- ChEBI: 7031
- KNApSAcK: C00001599
- J-GLOBAL: J2.766.282J
